unm_t32235 (ZFIN:ZDB-GENE-121114-5)
GO-CAM causal activity model. Organism: Danio rerio.

Annotated activities:
- ZDB-GENE-121114-5 acts causally upstream of or within retina homeostasis [PMID 21079775]
- ZDB-GENE-121114-5 acts causally upstream of or within retina vasculature morphogenesis in camera-type eye [PMID 21079775]